Pathway adapted from  by including three missed edges and correcting one reversed edge
BAYESIAN HIERARCHICAL MODELING FOR SIGNALING PATHWAY INFERENCE FROM SINGLE CELL INTERVENTIONAL DATA. Ruiyan Luo, et al. Ann Appl Stat. ;5(2A):725-745. PMC3233205, Fig. 1

Pathway adapted from by including three missed edges and correcting one reversed edge. Nodes represent proteins, and directed edges represent signal transduction.

Possible Homo sapiens genes, matched automatically to the figure's text: MAP2K1, PRKACB, MAPK10, PRKACA, PRKCH, MAPK1, MAPK9, PRKCG, PRKCI, MAP2K2, MAPK8, MAPK12, PRKCD, PRKCB, MAPK3, MAPK13, PRKCE, PRKCZ, PRKACG, PRKCQ, PRKCA, MAPK14, AKT3, MAPK11, PRKAR1A, PRKAR2B, BRAF, AKT1, AKT2, ARAF, RAF1, PRKD3, PRKAR1B, PRKAR2A
